Reaction: O-(S-docosanoylpantetheine-4'-phosphoryl)-L-serine residue (MNXM10779) + 3 malonyl-CoA (MNXM1106093) + 2 (S)-methylmalonyl-CoA (MNXM1107904) + 10 H(+) (MNXM1) + 5 NADPH (MNXM738702) = 5 CO2 (MNXM13) + O-(S-C34-carboxyphthiodiolenoneylpantetheine-4'-phosphoryl)-L-serine residue (MNXM164637) + 5 NADP(+) (MNXM5) + 5 CoA (MNXM727276) + 2 H2O (WATER)
Mass and charge balanced.
Compounds:
- O-(S-docosanoylpantetheine-4'-phosphoryl)-L-serine residue (MNXM10779; chebi:142238), C36H67N3O9PS*2, charge -1, SMILES [*]N[C@@H](COP(=O)([O-])OCC(C)(C)[C@@H](O)C(=O)NCCC(=O)NCCSC(=O)CCCCCCCCCCCCCCCCCCCCC)C([*])=O
- malonyl-CoA (MNXM1106093; chebi:57384), C24H33N7O19P3S, charge -5, SMILES CC(C)(COP(=O)([O-])OP(=O)([O-])OC[C@H]1O[C@@H](N2C=NC3=C2N=CN=C3N)[C@H](O)[C@@H]1OP(=O)([O-])[O-])[C@@H](O)C(=O)NCCC(=O)NCCSC(=O)CC(=O)[O-]
- (S)-methylmalonyl-CoA (MNXM1107904; chebi:57327), C25H35N7O19P3S, charge -5, SMILES C[C@@H](C(=O)[O-])C(=O)SCCNC(=O)CCNC(=O)[C@H](O)C(C)(C)COP(=O)([O-])OP(=O)([O-])OC[C@H]1O[C@@H](N2C=NC3=C2N=CN=C3N)[C@H](O)[C@@H]1OP(=O)([O-])[O-]
- H(+) (MNXM1; mnx:PROTON), H, charge 1, SMILES [H+]
- NADPH (MNXM738702; chebi:57783), C21H26N7O17P3, charge -4, SMILES NC(=O)C1=CN([C@@H]2O[C@H](COP(=O)([O-])OP(=O)([O-])OC[C@H]3O[C@@H](N4C=NC5=C4N=CN=C5N)[C@H](OP(=O)([O-])[O-])[C@@H]3O)[C@@H](O)[C@H]2O)C=CC1
- CO2 (MNXM13; chebi:16526), CO2, charge 0, SMILES O=C=O
- O-(S-C34-carboxyphthiodiolenoneylpantetheine-4'-phosphoryl)-L-serine residue (MNXM164637; chebi:142237), C48H87N3O12PS*2, charge -1, SMILES [*]N[C@@H](COP(=O)([O-])OCC(C)(C)[C@@H](O)C(=O)NCCC(=O)NCCSC(=O)C(C)C(=O)/C(C)=C/CCC[C@@H](O)C[C@H](O)CCCCCCCCCCCCCCCCCCCCC)C([*])=O
- NADP(+) (MNXM5; chebi:58349), C21H25N7O17P3, charge -3, SMILES NC(=O)C1=CC=C[N+]([C@@H]2O[C@H](COP(=O)([O-])OP(=O)([O-])OC[C@H]3O[C@@H](N4C=NC5=C4N=CN=C5N)[C@H](OP(=O)([O-])[O-])[C@@H]3O)[C@@H](O)[C@H]2O)=C1
- CoA (MNXM727276; chebi:57287), C21H32N7O16P3S, charge -4, SMILES CC(C)(COP(=O)([O-])OP(=O)([O-])OC[C@H]1O[C@@H](N2C=NC3=C2N=CN=C3N)[C@H](O)[C@@H]1OP(=O)([O-])[O-])[C@@H](O)C(=O)NCCC(=O)NCCS
- H2O (WATER; mnx:WATER), H2O, charge 0, SMILES [H]O[H]

The same reaction in each source database:
- MetaCyc: a behenoyl-[(phenol)carboxyphthiodiolenone synthase] + 3 malonyl-CoA + 2 (S)-methylmalonyl-CoA + 5 NADPH + 10 H+ => a C34-carboxyphthiodiolenone-[(phenol)carboxyphthiodiolenone synthase] + 5 NADP+ + 2 H2O + 5 CO2 + 5 coenzyme A

Names: (phenol)carboxyphthiodiolenone synthase
EC numbers: 2.3.1.292 ((phenol)carboxyphthiodiolenone synthase)
Source identifiers: MetaCyc RXN-17222
MetaNetX MNXR120756
